# (GlcNAc)2 (Man)7 (Asn)1
KEGG glycan G10816

Properties:
- Mass: 1541.4 (Asn)
- Composition: (GlcNAc)2 (Man)7 (Asn)1

Cross-references:
- CCSD
- :
- 7642
- 7644
- 15707
- 43565
- GlyTouCan:
- G63337SS
- JCGGDB:
- JCGG-STR026134
